2-Oxo-carboxylates (cpd21904) in ModelSEED biochemistry

formula C2O3R, charge -1; SMILES *C(=O)C(=O)[O-]

Synonyms: 2-oxo acid; a 2-ketocarboxylate; a 2-oxo acid; a 2-oxo carboxylate; a keto acid; an alpha keto acid

MetaCyc 2-Oxo-carboxylates

Formed in:
- 2R-hydroxy-carboxylates + Acceptor <=> H+ + 2-Oxo-carboxylates + Donor-H2 (rxn16996, EC 1.1.99.30)
- H2O + NAD + 2-Oxoaldehyde <=> NADH + 2 H+ + 2-Oxo-carboxylates (rxn17396, EC 1.2.1.23)
- H2O + NADP + 2-Oxoaldehyde <=> NADPH + 2 H+ + 2-Oxo-carboxylates (rxn17397, EC 1.2.1.49)
- H2O + O2 + D-Amino-Acids <=> NH3 + H2O2 + 2-Oxo-carboxylates (rxn19365, EC 1.4.3.3)
- H2O + Acceptor + D-Amino-Acids <=> NH3 + H+ + 2-Oxo-carboxylates + Donor-H2 (rxn19383, EC 1.4.99.1)
- H2O + NAD + L-Amino-Acids <=> NADH + NH3 + H+ + 2-Oxo-carboxylates (rxn19998, EC 1.4.1.5)
- H2O + O2 + Amino-Acids-20 <=> NH3 + H2O2 + 2-Oxo-carboxylates (rxn19999, EC 1.4.3.2)
- H2O + D-Amino-Acids + ETR-Quinones <=> NH3 + 2-Oxo-carboxylates + ETR-Quinols (rxn21474, EC 1.4.5.1)
- 2-Oxo-5-methylthiopentanoic acid + Amino-Acids-20 <=> Homomethionine + 2-Oxo-carboxylates (rxn23780, EC 2.6.1.-)
- Amino-Acids-20 + 2-furaldehyde phosphate <=> 2-Oxo-carboxylates + 2-methylamine-furan phosphate (rxn24630)
- 2-Oxo-6-methylthiohexanoic acid + Amino-Acids-20 <=> Dihomomethionine + 2-Oxo-carboxylates (rxn27069, EC 2.6.1.-)
- 2-Oxo-7-methylthioheptanoic acid + Amino-Acids-20 <=> Trihomomethionine + 2-Oxo-carboxylates (rxn27070, EC 2.6.1.-)
- 8-Methylthio-2-octanoic acid + Amino-Acids-20 <=> Tetrahomomethionine + 2-Oxo-carboxylates (rxn27071, EC 2.6.1.-)
- 9-Methylthio-2-nonanoic acid + Amino-Acids-20 <=> Pentahomomethionine + 2-Oxo-carboxylates (rxn27072, EC 2.6.1.-)
- 10-Methylthio-2-decanoic acid + Amino-Acids-20 <=> Hexahomomethionine + 2-Oxo-carboxylates (rxn27073, EC 2.6.1.-)
- O2 + S-2-Hydroxyacids1 <=> H2O2 + H+ + 2-Oxo-carboxylates (rxn27094, EC 1.1.3.15)
- CPD-187 + L-Amino-Acids <=> 2-Oxo-carboxylates + (2S,4S)-4-amino-2-hydroxy-2-methylpentanedioic acid (rxn41307)
- (S)-2-Hydroxyacid + NAD-P-OR-NOP <=> 2 H+ + 2-Oxo-carboxylates + NADH-P-OR-NOP (rxn42281, EC 1.1.1.375)
- (R)-2-Hydroxyacid + Acceptor <=> 2-Oxo-carboxylates + Donor-H2 (rxn43684, EC 1.1.99.30)
- L-Amino-Acids + 2-keto-5-phospho-3-cis-pentenoate <=> 2-Oxo-carboxylates + 2-amino-5-phosphono-3-pentenoate (rxn43792)
- L-Amino-Acids + 2-keto-4-hydroxy-5-phosphopentanoate <=> 2-Oxo-carboxylates + 2-amino-4-hydroxy-5-phosphonopentanoate (rxn44696)
- NAD + (S)-2-Hydroxyacid <=> NADH + 2 H+ + 2-Oxo-carboxylates (rxn45114, EC 1.1.1.337)
- NAD + (R)-2-Hydroxyacid <=> NADH + 2 H+ + 2-Oxo-carboxylates (rxn47113)
- NADP + (R)-2-Hydroxyacid <=> NADPH + 2 H+ + 2-Oxo-carboxylates (rxn47150, EC 1.1.1.272)
- H2O [inside] + D-Amino-Acids [inside] + ETR-Quinones [outside] <=> NH3 [inside] + 2-Oxo-carboxylates [inside] + ETR-Quinols [outside] (rxn58781)
Consumed in:
- L-Asparagine + 2-Oxo-carboxylates <=> 2-Oxosuccinamate + Amino-Acids-20 (rxn17651, EC 2.6.1.14)
- L-Alanine + 2-Oxo-carboxylates <=> Pyruvate + L-Amino-Acids (rxn19081, EC 2.6.1.12)
- Ornithine + 2-Oxo-carboxylates <=> L-Glutamate5-semialdehyde + Amino-Acids-20 (rxn20494, EC 2.6.1.13)
- H+ + 2-Oxo-carboxylates <=> CO2 + Aldehydes (rxn20652, EC 4.1.1.1)
- L-Methionine + 2-Oxo-carboxylates <=> 4-methylthio 2-oxobutyrate + Amino-Acids-20 (rxn20668, EC 2.6.1.88)
- Ureidoglycine + 2-Oxo-carboxylates <=> Oxalurate + L-Amino-Acids (rxn22630)
- H+ + S-Methyl-L-methionine + 2-Oxo-carboxylates <=> CO2 + Amino-Acids-20 + 3-dimethylsulfoniopropionaldehyde (rxn25821)
- NH3 + 2 H+ + 2 e- + 2-Oxo-carboxylates <=> H2O + D-Amino-Acids (rxn26442)
- CoA + 2-Oxo-carboxylates + 2 Oxidized-ferredoxins <=> CO2 + H+ + ACYL-COA + 2 Reduced-ferredoxins (rxn47013, EC 1.2.7.11)
- NH3 [inside] + 2 H+ [inside] + 2 e- [outside] + 2-Oxo-carboxylates [inside] <=> H2O [inside] + D-Amino-Acids [inside] (rxn59147)